Reaction: H2O + 1D-myo-Inositol 1,3,4,5-tetrakisphosphate <-> Phosphate + 1D-myo-Inositol 1,3,4-trisphosphate (SABIO-RK)

Homo sapiens: phosphoinositide 5-phosphatase (EC 3.1.3.36), INPPL1 (O15357). Source: Comparative mechanistic and substrate specificity study of inositol polyphosphate 5-phosphatase Schizosaccharomyces pombe Synaptojanin and SHIP2 (PMID 15316017).
  - H2O + 1D-myo-Inositol 1,3,4,5-tetrakisphosphate => 1D-myo-Inositol 1,3,4-trisphosphate + Phosphate; cofactor Mg2+
  values for wildtype SHIP2, pH 7.4, 30.0 °C: kcat/Km(1D-myo-Inositol 1,3,4,5-tetrakisphosphate) 9.6e+04 M^-1 s^-1
Schizosaccharomyces pombe: phosphoinositide 5-phosphatase (EC 3.1.3.36), syj1 (O43001). Source: Comparative mechanistic and substrate specificity study of inositol polyphosphate 5-phosphatase Schizosaccharomyces pombe Synaptojanin and SHIP2 (PMID 15316017).
  - H2O + 1D-myo-Inositol 1,3,4,5-tetrakisphosphate => 1D-myo-Inositol 1,3,4-trisphosphate + Phosphate; cofactor Mg2+
  values for wildtype, pH 7.4, 30.0 °C: kcat/Km(1D-myo-Inositol 1,3,4,5-tetrakisphosphate) 8780 M^-1 s^-1